Organism: Homo sapiens

Receptors in cell-cell communication lists:
1. CD46 (Membrane cofactor protein): listed by NicheNet v2
2. CR1 (Complement receptor type 1): listed by NicheNet v2

Ligand: C4B_2